Pathway: glycogen biosynthesis
Organism: Xanthomonas oryzae pv. oryzae (strain MAFF 311018)

Class: Glycan biosynthesis

Member: Glycogen synthase, gene glgA (XOO0066), UniProt Q2P9F6, EC 2.4.1.21
  [(1->4)-alpha-D-glucosyl](n) + ADP-alpha-D-glucose = [(1->4)-alpha-D-glucosyl](n+1) + ADP + H(+) [RHEA:18189]
  Function: Synthesizes alpha-1,4-glucan chains using ADP-glucose.
  Evidence for the pathway: by sequence model
Member: 1,4-alpha-glucan branching enzyme GlgB 1, gene glgB1 (XOO0065), UniProt Q2P9F7, EC 2.4.1.18
  Transfers a segment of a (1->4)-alpha-D-glucan chain to a primary hydroxy group in a similar glucan chain.
  Function: Catalyzes the formation of the alpha-1,6-glucosidic linkages in glycogen by scission of a 1,4-alpha-linked oligosaccharide from growing alpha-1,4-glucan chains and the subsequent attachment of the oligosaccharide to the alpha-1,6 position.
  Evidence for the pathway: by sequence model
Member: 1,4-alpha-glucan branching enzyme GlgB 2, gene glgB2 (XOO0173), UniProt Q2P949, EC 2.4.1.18
  Transfers a segment of a (1->4)-alpha-D-glucan chain to a primary hydroxy group in a similar glucan chain.
  Evidence for the pathway: by sequence model
